Steffimycin biosynthetic gene cluster (DoBISCUIT) (part 1 of 2)

Organism: Streptomyces steffisburgensis; strain NRRL 3193 (=NBRC 13446)

Genes, in cluster order
- Stref_00010 (AM156932 1502-51, -): putative inosine-5'-monophosphate dehydrogenase. 5.1 general function
- Stref_00020 (AM156932 1955-1602, -): hypothetical protein. 5.4 hypothetical protein
  note: ORF2
  PMID 16751529: Isolation, characterization, and heterologous expression of the biosynthesis gene cluster for the antitumor anthracycline steffimycin. (Appl Environ Microbiol. , 2006) Curator's comment: steffimycin生合成gene clusterのクローニング、特徴づけ。 36ORFsが見つかり、そのうち24ORFsを含む26.5 kb領域がおそらくsteffimycin生合成に関連し、一次代謝関連genesとhousekeeping genesを含む12ORFsによって挟まれている。 orf1-4, 33-36は、S. coelicolor A3(2) and S. avermitilis MA-4680由来の関連タンパクと有意な類似性あり。遺伝子構成も同じ。 orf2はsteffimycin生合成には関係ないとされる12ORFsに含まれるが、異種性steffimycin発現のためのplasmid pEM4STFaには含まれている。
- Stref_00030 (AM156932 3023-1980, -): putative transcriptional regulator. 5.1 general function
  note: ORF3
  PMID 16751529: Isolation, characterization, and heterologous expression of the biosynthesis gene cluster for the antitumor anthracycline steffimycin. (Appl Environ Microbiol. , 2006) Curator's comment: steffimycin生合成gene clusterのクローニング、特徴づけ。 36ORFsが見つかり、そのうち24ORFsを含む26.5 kb領域がおそらくsteffimycin生合成に関連し、一次代謝関連genesとhousekeeping genesを含む12ORFsによって挟まれている。 orf1-4, 33-36は、S. coelicolor A3(2) and S. avermitilis MA-4680由来の関連タンパクと有意な類似性あり。遺伝子構成も同じ。 orf3はsteffimycin生合成には関係ないとされる12ORFsに含まれるが、異種性steffimycin発現のためのplasmid pEM4STFaには含まれている。 Related Reference ACC P39140 PmId PMID 8550462: ( , ) Curator's comment: Blast 287th, id28%, 1e-18 Bacillus subtilis_deoR Deoxyribonucleoside regulator deoR-dra-nupC-pdp operonのregulatorであるdeoRに関して。 primerextensionによって、このoperonの転写開始点を同定。 DeoRを精製し、gel shirt assayでoperatorとの結合を確認。 footprintingによって、結合にはprindromとdirect repeatが必要であることも確認している。
- Stref_00040 (AM156932 3788-3102, -): putative ribulose-phosphate 3-epimerase. 5.1 general function; EC 5.1.3.1
  note: ORF4
  PMID 16751529: Isolation, characterization, and heterologous expression of the biosynthesis gene cluster for the antitumor anthracycline steffimycin. (Appl Environ Microbiol. , 2006) Curator's comment: steffimycin生合成gene clusterのクローニング、特徴づけ。 36ORFsが見つかり、そのうち24ORFsを含む26.5 kb領域がおそらくsteffimycin生合成に関連し、一次代謝関連genesとhousekeeping genesを含む12ORFsによって挟まれている。 orf1-4, 33-36は、S. coelicolor A3(2) and S. avermitilis MA-4680由来の関連タンパクと有意な類似性あり。遺伝子構成も同じ。 orf4はsteffimycin生合成には関係ないとされる12ORFsに含まれるが、異種性steffimycin発現のためのplasmid pEM4STFaには含まれている。 Related Reference ACC P46969 PmId PMID 8929392: ( , ) PMID 8879247: ( , ) Curator's comment: Blast 339th, id44%, 4e-50 Saccharomyces cerevisiae (Baker's yeast)_RPE1 Ribulose-phosphate 3-epimerase(EC 5.1.3.1) --- [PMID: 8929392](1996) ribulose-phosphate 3-epimerase(EC5.1.3.1)(rpe1p) D-ribose-5-phosphate ketol-isomerase (rki1p) のgene cloningとprotein characterization。 rpe1pは抽出液に高い特異的活性あり。 RPE1 deletion mutantは酵素活性なし。D-xylulose下で生育不可。 --- [PMID: 8879247](1996) 酸化ストレス感受性mutantを分離。5-phosphate epimerase activity が見られなかったことから、対応する構造遺伝子がこれをコードすると推測しRPE1とした。 molecular mass、codon adaptation index (CAI)、isoelectric point、homology解析。 rpe1 deletion mutants と RPE1を強発現する株で酵素活性を測定し、hydrogen peroxide sensitivityを検討している。
- sfrA (Stref_00050, AM156932 3953-6091, +): hypothetical protein. 5.4 hypothetical protein
  PMID 16751529: Isolation, characterization, and heterologous expression of the biosynthesis gene cluster for the antitumor anthracycline steffimycin. (Appl Environ Microbiol. , 2006) Curator's comment: steffimycin生合成gene clusterのクローニング、特徴づけ。 36ORFsが見つかり、そのうち24ORFsを含む26.5 kb領域がおそらくsteffimycin生合成に関連する。 sfrA: Transmembrane efflux protein sfrA and sfrBはsteffimycin抵抗性に関連する候補。 SfrAはMMPL familyの膜内在性タンパク(pfam03176)に、 SfrBはMFS familyのpermeases(COG0477)に似ている。 S.steffisburgensisは少なくとも50μg/mlのsteffimycinに抵抗性を示す。 Stf2B3(sfrBあり)を発現したS.albusは25μg/ml steffimycinに抵抗性あり。 pEM4KSEH(sfrAあり)を発現したS.albusはsteffimycinへの抵抗性を全く示さない。 (data not shown) この結果は、実際の抵抗性決定因子としてSfrBを指摘する。しかしsfrBだけの導入では抵抗性が落ちるので、S.steffisburgensisで観察されたレベルの抵抗性を与えるためにはSfrB and SfrAの協力が必要なのかもしれない。 Related Reference ACC Q53902 NITE Actino_00150 PmId PMID 8636024: Production of actinorhodin-related "blue pigments" by Streptomyces coelicolor A3(2). (J Bacteriol. , 1996) Curator's comment: Blast 8th, id53%, 0.0 Streptomyces coelicolor_actII-3 Putative membrane protein [DoBISCUIT]hypothetical protein_actII-ORF3 actII-ORF3の破壊は、全体的な青色色素産生や排出を損なわなかった。 しかし、gamma-actinorhodin(lactone型actinorhodin)合成は廃止された。 したがって、hypothetical dehydrogenase反応がこの遺伝子の産物によって触媒されるかもしれない。 他のdehydrogenasesには似ていないが、ひとつのputative NAD binding domain(GXGXXG)を示す。
- stfS (Stref_00060, AM156932 6378-6118, -): polyketide synthase acyl carrier protein subunit. type II PKS; 1.1 PKS
  domain order (lower case is inactive): ACP
  PMID 16751529: Isolation, characterization, and heterologous expression of the biosynthesis gene cluster for the antitumor anthracycline steffimycin. (Appl Environ Microbiol. , 2006) Curator's comment: steffimycin生合成gene clusterのクローニング、特徴づけ。 36ORFsが見つかり、そのうち24ORFsを含む26.5 kb領域がおそらくsteffimycin生合成に関連する。 配列解析からの機能推定。 stfS: Acyl carrier protein stfP,K,S(minmal PKS), stfQ(aromatase), stfY(CYC), stfOI(oxygenase), stfX(?), and stfT(C7 KR) genesを含んでいるpEM4KSEHをS.albusに導入し、異種性にsteffimycin中間体(2-O-demethyl-8-demethoxy-10-deoxysteffimycinone)が形成されることを確認している。
- stfK (Stref_00070, AM156932 7623-6391, -): polyketide synthase chain length factor subunit. type II PKS; 1.1 PKS
  domain order (lower case is inactive): CLF
  PMID 16751529: Isolation, characterization, and heterologous expression of the biosynthesis gene cluster for the antitumor anthracycline steffimycin. (Appl Environ Microbiol. , 2006) Curator's comment: steffimycin生合成gene clusterのクローニング、特徴づけ。 36ORFsが見つかり、そのうち24ORFsを含む26.5 kb領域がおそらくsteffimycin生合成に関連する。 配列解析からの機能推定。 stfK: Chain length factor stfP,K,S(minmal PKS), stfQ(aromatase), stfY(CYC), stfOI(oxygenase), stfX(?), and stfT(C7 KR) genesを含んでいるpEM4KSEHをS.albusに導入し、異種性にsteffimycin中間体(2-O-demethyl-8-demethoxy-10-deoxysteffimycinone)が形成されることを確認している。
- stfP (Stref_00080, AM156932 8888-7620, -): polyketide synthase beta-ketoacyl synthase subunit. type II PKS; 1.1 PKS
  domain order (lower case is inactive): KS
  PMID 16751529: Isolation, characterization, and heterologous expression of the biosynthesis gene cluster for the antitumor anthracycline steffimycin. (Appl Environ Microbiol. , 2006) Curator's comment: steffimycin生合成gene clusterのクローニング、特徴づけ。 36ORFsが見つかり、そのうち24ORFsを含む26.5 kb領域がおそらくsteffimycin生合成に関連する。 配列解析からの機能推定。 stfP: ketoacyl synthase stfP,K,S(minmal PKS), stfQ(aromatase), stfY(CYC), stfOI(oxygenase), stfX(?), and stfT(C7 KR) genesを含んでいるpEM4KSEHをS.albusに導入し、異種性にsteffimycin中間体(2-O-demethyl-8-demethoxy-10-deoxysteffimycinone)が形成されることを確認している。
- stfOI (Stref_00090, AM156932 9225-8890, -): putative C-12 oxygenase. anthraquinone; 3.3 modification reduction
  PMID 16751529: Isolation, characterization, and heterologous expression of the biosynthesis gene cluster for the antitumor anthracycline steffimycin. (Appl Environ Microbiol. , 2006) Curator's comment: steffimycin生合成gene clusterのクローニング、特徴づけ。 36ORFsが見つかり、そのうち24ORFsを含む26.5 kb領域がおそらくsteffimycin生合成に関連する。 配列解析からの機能推定。 stfOI: Monooxygenase stfP,K,S(minmal PKS), stfQ(aromatase), stfY(CYC), stfOI(oxygenase), stfX(?), and stfT(C7 KR) genesを含んでいるpEM4KSEHをS.albusに導入し、異種性にsteffimycin中間体(2-O-demethyl-8-demethoxy-10-deoxysteffimycinone)が形成されることを確認している。 Related Reference ACC O54259 NITE Nogl_00350 PmId PMID 19255477: Expression, purification and crystallization of the cofactor-independent monooxygenase SnoaB from the nogalamycin biosynthetic pathway. (Acta Crystallogr Sect F Struct Biol Cryst Commun. , 2009) PMID 20052967: Crystal structure of the cofactor-independent monooxygenase SnoaB from Streptomyces nogalater: implications for the reaction mechanism. (Biochemistry. , 2010) Curator's comment: Blast 2nd, id47%, 2e-22 Streptomyces nogalater_snoaB SnoaB -- [PMID: 19255477](2009) SnoaBは、 12-deoxy-nogalonic acid → nogalonic acid へのposition12でのoxygenationを触媒する12-deoxy-nogalonic acid oxygenaseである。 prosthetic group, cofactor or metal ionの助けなしにoxygenation反応を実行するsmall cofactor-free oxygenasesのfamilyに属する。 methinonine→selenomethionine置換したmutantでoxygenase activityを測定して、wildと比較している。 -- [PMID: 20052967](2010) abstract vitroでの(18)O2実験で、基質に取り込まれた酸素原子が酸素分子に由来することを確認。 結晶構造解析、site-directed mutagenesis実験によ
- stfT (Stref_00100, AM156932 10175-9351, -): putative C-7 ketoreductase. 3.3 modification reduction
  PMID 16751529: Isolation, characterization, and heterologous expression of the biosynthesis gene cluster for the antitumor anthracycline steffimycin. (Appl Environ Microbiol. , 2006) Curator's comment: steffimycin生合成gene clusterのクローニング、特徴づけ。 36ORFsが見つかり、そのうち24ORFsを含む26.5 kb領域がおそらくsteffimycin生合成に関連する。 配列解析からの機能推定。 stfT: C-7 ketoreductase SnoaF,DnrEに似ている。 stfP,K,S(minmal PKS), stfQ(aromatase), stfY(CYC), stfOI(oxygenase), stfX(?), and stfT(C7 KR) genesを含んでいるpEM4KSEHをS.albusに導入し、異種性にsteffimycin中間体(2-O-demethyl-8-demethoxy-10-deoxysteffimycinone)が形成されることを確認している。 Related Reference ACC Q53882 NITE Dauno_00060 PmId PMID 8655529: Cloning, sequencing, and analysis of aklaviketone reductase from Streptomyces sp. strain C5. (J Bacteriol. , 1996) Curator's comment: Blast 7th, id59%, 6e-66 Streptomyces sp. (strain C5)_dauE Aklaviketone reductase recombinant DauE を含んだStreptomyces lividans TK24 の抽出液は、 aklaviketone → aklavinone maggiemycin → epsilon-rhodomycinone(RHO) 7-oxodaunomycinone → daunomycinone へのNADPH-specificな変換を触媒した。 これらの変換はすべてposition 7でのketo基の還元。
- stfX (Stref_00110, AM156932 10640-10200, -): hypothetical protein. 5.4 hypothetical protein
  PMID 16751529: Isolation, characterization, and heterologous expression of the biosynthesis gene cluster for the antitumor anthracycline steffimycin. (Appl Environ Microbiol. , 2006) Curator's comment: steffimycin生合成gene clusterのクローニング、特徴づけ。 36ORFsが見つかり、そのうち24ORFsを含む26.5 kb領域がおそらくsteffimycin生合成に関連する。 StfXは配列解析からpolyketideの4番目の環化をすると考えられていたが、 stfX不活化mutantでも4th ring cyclizationされたcompound 1を検出。 よってこの環化は自発的に発生し、StfXはこの過程を促進するとされている。 Related Reference ACC Q9ZAT9 NITE Adria_00050 PmId PMID 9864344: Doxorubicin overproduction in Streptomyces peucetius: cloning and characterization of the dnrU ketoreductase and dnrV genes and the doxA cytochrome P-450 hydroxylase gene. (J Bacteriol. , 1999) PMID 10631513: A two-plasmid system for the glycosylation of polyketide antibiotics: bioconversion of epsilon-rhodomycinone to rhodomycin D. (Chem Biol. , 1999) Curator's comment: Blast 15th, id41%, 3e-16, N末60aa余る Streptomyces peucetius_dpsH(dnmW) Daunorubicin biosynthesis enzyme [DoBISCUIT]hypothetical protein --- [PMID: 9864344](1999) dpsH::aphII mutantは、有意な量のRHOを蓄積したが、daunorubicin (DNR) or doxorubicin (DXR)はしなかった。(TLC and HPLC analysis) このmutantでの相補実験もしたがdpsH geneの役割についての明白な結論に到達できなかった。 dpsHはdaunosamine生合成またはRHOへのdaunosamine付着に関連する可能性あり? --- [PMID: 10631513](1999) dpsH(dnmW) geneの役割の再評価をしている。 dpsH in-frame mutantは、RHOの蓄積が増える(160-273%)が、DNR(23-34%) and DXR(10-24%)の産生もまだいくらかある。 よってdpsHは、anthracycline glycosides RHOD, DNR and DXRの形成において、重要ではあるが絶対的に必要ではない。これを受けてdpsH→dnmWへ改名している。 DiscussionにdnmQ 
- stfY (Stref_00120, AM156932 10818-11597, +): putative cyclase. 2nd and 3rd ring; 3.4 other modification
  PMID 16751529: Isolation, characterization, and heterologous expression of the biosynthesis gene cluster for the antitumor anthracycline steffimycin. (Appl Environ Microbiol. , 2006) Curator's comment: steffimycin生合成gene clusterのクローニング、特徴づけ。 36ORFsが見つかり、そのうち24ORFsを含む26.5 kb領域がおそらくsteffimycin生合成に関連する。 配列解析からの機能推定。 stfY: Second- and third-ring cyclase stfP,K,S(minmal PKS), stfQ(aromatase), stfY(CYC), stfOI(oxygenase), stfX(?), and stfT(C7 KR) genesを含んでいるpEM4KSEHをS.albusに導入し、異種性にsteffimycin中間体(2-O-demethyl-8-demethoxy-10-deoxysteffimycinone)が形成されることを確認している。 Related Reference ACC Q9RN54 NITE Nogl_00250 PmId PMID 11683270: The entire nogalamycin biosynthetic gene cluster of Streptomyces nogalater: characterization of a 20-kb DNA region and generation of hybrid structures. (Mol Genet Genomics. , 2001) PMID 12715874: Studies on a second and third ring cyclization in anthracycline biosynthesis. (J Antibiot (Tokyo). , 2003) Curator's comment: Blast 4th, id74%, 1e-108 Streptomyces nogalater_snoaM Putative polyketide cyclase -- [PMID: 11683270](2001) S. nogalater genomic DNA fragmentの配列解析と、異種性発現による産物解析。 nogalamycin生合成に関する20ORFsが明らかになった。 snoaM: polyketide cyclase snoaMは、aknW, orf1, dpsY, mtmYなどpolyketide cyclaseと有意な類似性あり。 promoter下にsnoaMを含むplasmid pSYE66は、S.peucetius mutant D2を相補し、D2の特徴的な産物である間違って環化されたanthracycline代謝産物(UWM5)の代わりに、anthracycline glycosidesを産生させることができる。 --- [PMID: 12715874](2003) cyclase gene_dpsYにpoint mutationがあるanthracycline非産生Streptomyces peucetius mutant D2は、putative c
- stfRI (Stref_00130, AM156932 11796-12668, +): putative transcriptional regulator. SARP family; 4.1 transcriptional regulator
  PMID 16751529: Isolation, characterization, and heterologous expression of the biosynthesis gene cluster for the antitumor anthracycline steffimycin. (Appl Environ Microbiol. , 2006) Curator's comment: steffimycin生合成gene clusterのクローニング、特徴づけ。 36ORFsが見つかり、そのうち24ORFsを含む26.5 kb領域がおそらくsteffimycin生合成に関連する。 stfRI : SARP family regulator 配列解析のみ。 StfRI は、S.peucetius_DnrI を含むStreptomyces antibiotic regulatory proteins(SARP)に似ている。 StfRII は、S.peucetius_DnrNのようなputative regulatory proteinsに似ている。 Daunorubicin生合成に関してDnrI の発現をDnrNが調節するので、StfRII がStfRI の転写に必須なのかもしれない。 Related Reference ACC P25047 NITE Adria_00210 PmId PMID 1729206: Regulation of secondary metabolism in Streptomyces spp. and overproduction of daunorubicin in Streptomyces peucetius. (J Bacteriol. , 1992) PMID 7868593: Functional characterization and transcriptional analysis of the dnrR1 locus, which controls daunorubicin biosynthesis in Streptomyces peucetius. (J Bacteriol. , 1995) PMID 8971703: Purification and characterization of the DNA-binding protein DnrI, a transcriptional factor of daunorubicin biosynthesis in Streptomyces peucetius. (Mol Microbiol. , 1996) PMID 16545946: Feedback regulation of doxorubicin biosynthesis in Streptomyces peucetius. (Res Microbiol. , 2006) PMID 20529134: Modulation of dnrN expression by intracellular levels of DnrO and daunorubicin in Streptomyces peucetius. (FEMS Microbiol Lett. , 2010) PMID 20158521: Daunorubicin efflux in Streptomyces peucetius modulates biosynthesis by feedback regulatio
- stfRII (Stref_00140, AM156932 13301-12711, -): putative LuxR family transcriptional regulator. 4.1 transcriptional regulator
  PMID 16751529: Isolation, characterization, and heterologous expression of the biosynthesis gene cluster for the antitumor anthracycline steffimycin. (Appl Environ Microbiol. , 2006) Curator's comment: steffimycin生合成gene clusterのクローニング、特徴づけ。 36ORFsが見つかり、そのうち24ORFsを含む26.5 kb領域がおそらくsteffimycin生合成に関連する。 stfRII: Putative transcriptional regulator 配列解析のみ。 StfRI は、S.peucetius_DnrI を含むStreptomyces antibiotic regulatory proteins(SARP)に似ている。 StfRII は、S.peucetius_DnrNのようなputative regulatory proteinsに似ている。 StfRII もDnrNも、two-component response regulatorsに似ているが、その近くにあるはずのputative sensor kinase geneがない。 Daunorubicin生合成に関してDnrI の発現をDnrNが調節するので、StfRII がStfRI の転写に必須なのかもしれない。 Related Reference ACC Q54821 NITE Adria_00100 PmId PMID 7868594: Regulation of daunorubicin production in Streptomyces peucetius by the dnrR2 locus. (J Bacteriol. , 1995) PMID 8892835: The DnrN protein of Streptomyces peucetius, a pseudo-response regulator, is a DNA-binding protein involved in the regulation of daunorubicin biosynthesis. (J Bacteriol. , 1996) PMID 10846224: The dnrO gene encodes a DNA-binding protein that regulates daunorubicin production in Streptomyces peucetius by controlling expression of the dnrN pseudo response regulator gene. (Microbiology. , 2000) PMID 20122958: The activator/repressor protein DnrO of Streptomyces peucetius binds to DNA without changing its topology. (Int J Biol Macromol. , 2010) PMID 20529134: Modulation of dnrN expression by intracellular levels of DnrO and daunorubicin in Strep
- stfQ (Stref_00150, AM156932 13694-14623, +): putative cyclase/dehydratase. 1st ring unreduced polyketide; 3.4 other modification
  PMID 16751529: Isolation, characterization, and heterologous expression of the biosynthesis gene cluster for the antitumor anthracycline steffimycin. (Appl Environ Microbiol. , 2006) Curator's comment: steffimycin生合成gene clusterのクローニング、特徴づけ。 36ORFsが見つかり、そのうち24ORFsを含む26.5 kb領域がおそらくsteffimycin生合成に関連する。 配列解析からの機能推定。 stfQ: Aromatase stfP,K,S(minmal PKS), stfQ(aromatase), stfY(CYC), stfOI(oxygenase), stfX(?), and stfT(C7 KR) genesを含んでいるpEM4KSEHをS.albusに導入し、異種性にsteffimycin中間体(2-O-demethyl-8-demethoxy-10-deoxysteffimycinone)が形成されることを確認している。 Related Reference ACC Q54490 NITE Nogl_00320 PmId PMID 9268006: Isolation and characterization of 8-demethoxy steffimycins and generation of 2,8-demethoxy steffimycins in Streptomyces steffisburgensis by the nogalamycin biosynthesis genes. (J Antibiot (Tokyo). , 1997) Curator's comment: Blast 21st, id36%, 1e-46 Streptomyces nogalater_snoaE SnoaE steffimycinは非還元polyketideから1st ringを形成し、この非還元に由来するOH基がmethyl化されたC-2 methoxy基を持つ。 steffimycinを産生するS.steffisburgensisにpSYE35(snoD,snoE)を導入すると、C-2の置換基(methoxy基)がなくなる。KR_snoDだけの導入ではそうならない。 ACC Q02055 NITE Actino_00210 PmId PMID 11851466: Genetic Contributions to Understanding Polyketide Synthases. (Chem Rev. , 1997) Curator's comment: Blast 36th, id37%, 4e-43 Streptomyces coelicolor_actVII Actinorhodin polyketide synthase bifunctional cyclase/dehydratase [Actino_00210]cyclase/dehydratase(1st ring) -- [Pubmed登録なし]Engineered Biosynthesis of Novel Polyketides: actVII and actIV Genes Encode Aromatase and Cyclase 
- stfMI (Stref_00160, AM156932 14616-15293, +): C-2 O-methyltransferase. 3.2 modification methylation; EC 2.1.1.-
  PMID 16751529: Isolation, characterization, and heterologous expression of the biosynthesis gene cluster for the antitumor anthracycline steffimycin. (Appl Environ Microbiol. , 2006) Curator's comment: steffimycin生合成gene clusterのクローニング、特徴づけ。 36ORFsが見つかり、そのうち24ORFsを含む26.5 kb領域がおそらくsteffimycin生合成に関連する。 stfMI : O-Methyltransferase S. albusにおいて pEM4KSEH(stfMI incomplete) + cosmid Stf2B3 (stfMI incomplete) = compound 1 pEM4KSEH(stfMI incomplete) + cosmid Stf3E5(stfMI complete) = compound 3 compound 1 = 2-O-demethyl-8-demethoxy-10-deoxysteffimycinone compound 3 = 8-demethoxy-10-deoxysteffimycinone よってStfMI は2-O-methylationに関与するかもしれない。 Related Reference ACC Q9KHK8 NITE Enter_00070 PmId PMID 11893195: Mutational analysis of the enterocin favorskii biosynthetic rearrangement. (Org Lett. , 2002) PMID 15505225: EncM, a versatile enterocin biosynthetic enzyme involved in Favorskii oxidative rearrangement, aldol condensation, and heterocycle-forming reactions. (Proc Natl Acad Sci U S A. , 2004) Curator's comment: Blast 12th, id40%, 2e-40 Streptomyces maritimus_encK Putative O-methyl transferase EncK --- [PMID: 11893195](2002) abstract S.maritimusのenterocin生合成に関わるencMおよびencKの解析。 どちらのmutantもenterocin産生が停止し、nonrearranged-、nonmethylated polyketideが蓄積。 これまでは、EncMがFavorskii-like rearrangement、EncKがO-methylationを触媒していると考えられていたが、どちらのproductもFavorskii-like rearrangementに関与していることが示された。 特に、EncMについては、その役割から"favorskiiase"とも呼ばれるようである。 --- [PMID: 15505225](2004) Favorskii-like rearrangementに関与するのがEncM単独
- stfC (Stref_00170, AM156932 15987-15424, -): hypothetical protein. 5.4 hypothetical protein
  PMID 16751529: Isolation, characterization, and heterologous expression of the biosynthesis gene cluster for the antitumor anthracycline steffimycin. (Appl Environ Microbiol. , 2006) Curator's comment: steffimycin生合成gene clusterのクローニング、特徴づけ。 36ORFsが見つかり、そのうち24ORFsを含む26.5 kb領域がおそらくsteffimycin生合成に関連する。 stfC: Unknown 配列解析のみ。 SWIM-like zinc-chelating domainsを含むhypoタンパクに似ている。